probable transcriptional regulator (PA2267)

Organism: Pseudomonas aeruginosa PAO1
General function: regulation of transcription, DNA-templated
Specific function: sequence-specific DNA binding transcription factor activity